Data on one enzyme class from the literature (BRENDA)

Kim, J.; Darley, D.; Selmer, T.; Buckel, W. Characterization of (R)-2-hydroxyisocaproate dehydrogenase and a family III coenzyme A transferase involved in reduction of L-leucine to isocaproate by Clostridium difficile (2006), Appl. Environ. Microbiol., 72, 6062-6069.
Organisms: Clostridioides difficile, Clostridioides difficile DSM 1296T
Natural substrates and products: 4-methylpent-2-enoyl-CoA + (R)-2-hydroxy-4-methylpentanoate -> 4-methylpent-2-enoate + (R)-2-hydroxy-4-methylpentanoyl-CoA (the enzyme is involved in the reductive branch of L-leucine fermentation) [Clostridioides difficile, Clostridioides difficile DSM 1296T]
Substrates and products: 4-methylpent-2-enoyl-CoA + (R)-2-hydroxy-4-methylpentanoate <=> 4-methylpent-2-enoate + (R)-2-hydroxy-4-methylpentanoyl-CoA (i.e. isocaprenoyl-CoA. Acetyl-CoA or butyryl-CoA, are not accepted as substrates. The enzymatically in situ-produced 2-isocaprenoyl-CoA is accepted as a substrate of the CoA transferase and mediates the tranfer to (R)-2-hydroxy-4-methylpentanoate. CoA transfers from chemically synthesized (E)-2-isocaprenoyl-CoA to (R)-2-hydroxyisocaproate or to isocaproate can not be observed) [Clostridioides difficile, Clostridioides difficile DSM 1296T]; 4-methylpentanoyl-CoA + (R)-2-hydroxy-4-methylpentanoate <=> 4-methylpentanoate + (R)-2-hydroxy-4-methylpentanoyl-CoA (i.e. isocaproyl-CoA. Acetyl-CoA or butyryl-CoA, are not accepted as substrates. CoA transfers from chemically synthesized (E)-2-isocaprenoyl-CoA to (R)-2-hydroxyisocaproate or to isocaproate can not be observed) [Clostridioides difficile, Clostridioides difficile DSM 1296T]
Function: metabolism (the enzyme is involved in the reductive branch of L-leucine fermentation) [Clostridioides difficile]
Variants: D171A (mutant enzyme is more than 2000fold less active than the wild-type enzyme) [Clostridioides difficile]; D171N (mutant enzyme is more than 2000fold less active than the wild-type enzyme) [Clostridioides difficile]
Subunits: homodimer (2 * 43000, SDS-PAGE) [Clostridioides difficile]
Molecular weight: 43000 Da (2 * 43000, SDS-PAGE) [Clostridioides difficile]; 86000 Da (gel filtration) [Clostridioides difficile]
pH optimum: 8 (assay at) [Clostridioides difficile]
Temperature optimum: 25 °C (assay at) [Clostridioides difficile]
Cloning: expression in Escherichia coli as N- and C-terminal Strep tag II fusion protein [Clostridioides difficile]

Enzyme: EC 2.8.3.B1: (R)-2-hydroxyisocaproate CoA transferase.
BRENDA pathways: leucine metabolism
Kim 2006, Protein: hadA (Q5U921) [Clostridioides difficile, Clostridioides difficile DSM 1296T]
Kim 2006, Names used: HadA [Clostridioides difficile]; isocaprenoyl-CoA:2-hydroxyisocaproate CoA-transferase [Clostridioides difficile]